Curated chemical-gene interactions, Comparative Toxicogenomics Database
Organism: Homo sapiens

Effects on cell and tissue processes:
- the compound inhibits the reaction [N-Formylmethionine Leucyl-Phenylalanine results in increased leukocyte chemotaxis], in Neutrophils (PMID 3016092)

Compound: sulfoxone (MeSH C036115)
